MetaCyc pathway: (R)- and (S)-3-hydroxybutanoate biosynthesis (engineered)

6 reactions in ModelSEED biochemistry, ordered through shared intermediates.

1. rxn01451 | (S)-3-Hydroxybutanoyl-CoA:NAD+ oxidoreductase | NAD + (S)-3-Hydroxybutyryl-CoA <=> NADH + H+ + Acetoacetyl-CoA | EC 1.1.1.211, 1.1.1.35; dG'0 2.1 +/- 1.7 kcal/mol (openTECR)
2. rxn03861 | (S)-3-Hydroxybutanoyl-CoA:NADP+ oxidoreductase | NADP + 3-Hydroxybutanoyl-CoA <=> NADPH + H+ + Acetoacetyl-CoA | EC 1.1.1.157, 1.1.1.36; dG'0 3.3 +/- 0.5 kcal/mol (eQuilibrator)
3. rxn00178 | Acetyl-CoA:acetyl-CoA C-acetyltransferase | 2 Acetyl-CoA <=> CoA + Acetoacetyl-CoA | EC 2.3.1.9; dG'0 5.7 +/- 0.6 kcal/mol (openTECR)
4. rxn43338 | unnamed reaction | CoA => 2 Acetyl-CoA
5. rxn46831 | unnamed reaction | H2O + (S)-3-Hydroxybutyryl-CoA => CoA + H+ + (S)-3-Hydroxybutanoate | dG'0 -5.0 +/- 0.6 kcal/mol (eQuilibrator)
6. rxn47998 | unnamed reaction | H2O + 3-Hydroxybutanoyl-CoA => CoA + H+ + (R)-3-Hydroxybutanoate | dG'0 -9.7 +/- 0.6 kcal/mol (eQuilibrator)

Classes: Storage Compound Biosynthesis

Contained in: photosynthetic 3-hydroxybutanoate biosynthesis (engineered)